SNORD110 (Homo sapiens): relations recorded in Comparative Toxicogenomics Database

SNORD110 is affected by 17beta-estradiol [PMID 31614463]; versicolorin A [PMID 32106047].